Oxidative stress leading to decreased lung function via CFTR dysfunction
Homo sapiens pathway, WikiPathways WP5705
Classified as: respiratory system disease pathway; epithelial cell; multi-ciliated epithelial cell

Molecular Adverse Outcome Pathway for AOP 424, "Oxidative stress Leading to Decreased Lung Function via CFTR dysfunction". Key Event nodes and the relationships between them are from AOP-Wiki RDF 97191db (2026-08-01); the green pathway nodes are the molecular pathways mapped to each Key Event and approved in the molAOP Builder (snapshot 2026-08-13).

How the pathway is wired (the order is not curated; it follows the arrows of the diagram):
1. KE1392: Increase, Oxidative Stress -- [Oxidative damage response]
2. KE1392: Increase, Oxidative Stress -- [Oxidative stress response]
3. KE1392: Increase, Oxidative Stress -- [Molecular pathway for oxidative stress]
4. KE1392: Increase, Oxidative Stress leads to KE1906: Cystic Fibrosis Transmembrane Regulator Function, Decreased
5. KE1906: Cystic Fibrosis Transmembrane Regulator Function, Decreased leads to KE1907: Airway Surface Liquid Height, Decreased
6. KE1907: Airway Surface Liquid Height, Decreased leads to KE1908: Cilia Beat Frequency, Decreased
7. KE1908: Cilia Beat Frequency, Decreased -- [Ciliopathies]
8. KE1908: Cilia Beat Frequency, Decreased leads to KE1909: Mucociliary Clearance, Decreased
9. KE1909: Mucociliary Clearance, Decreased -- [Ciliopathies]
10. KE1909: Mucociliary Clearance, Decreased leads to KE1250: Decrease, Lung function

Linked pathways: Oxidative damage response; Ciliopathies; Molecular pathway for oxidative stress; Oxidative stress response
Notes on components:
- [Oxidative damage response]: molAOP Builder mapping: high confidence, responsive connection; assessment relationship=responsive, basis=known, specificity=includes, coverage=minor; approved 2026-07-29T16:47:55.081287
- [Ciliopathies]: molAOP Builder mapping: high confidence, causative connection; assessment relationship=causative, basis=likely, specificity=includes, coverage=keysteps; approved 2026-08-10T10:19:07.867217
- [Molecular pathway for oxidative stress]: molAOP Builder mapping: high confidence, other connection; assessment relationship=None, basis=None, specificity=None, coverage=None; approved 2026-03-03T08:48:52.213466
- [Ciliopathies]: molAOP Builder mapping: medium confidence, causative connection; assessment relationship=causative, basis=known, specificity=includes, coverage=minor; approved 2026-08-10T07:53:24.151374
- [Oxidative stress response]: molAOP Builder mapping: high confidence, responsive connection; assessment relationship=None, basis=None, specificity=None, coverage=None; approved 2026-03-03T11:59:04.831564
References:
- Martens M et al. (2022) Providing Adverse Outcome Pathways from the AOP-Wiki in a Semantic Web Format to Increase Usability and Accessibility of the Content Appl In Vitro Toxicol. PMID 35388368
- Martens M et al. (2018) Introducing WikiPathways as a Data-Source to Support Adverse Outcome Pathways for Regulatory Risk Assessment of Chemicals and Nanomaterials Front Genet. PMID 30622555